WRKY53 regulon
Arabidopsis thaliana, AGRIS AtRegNet

Regulator gene: AT4G23810, WRKY family transcription factor

Activated targets (9):
- CAT3 (AT1G20620), catalase 3: direct, Miao et al. 2004
- CAT2 (AT4G35090), cationic amino acid transporter 2: direct, Miao et al. 2004
- CAT1 (AT1G20630), catalase 1: direct, Miao et al. 2004
- SAG12 (AT5G45890), senescence-associated gene 12: direct
- WRKY62 (AT5G01900), WRKY DNA-binding protein 62: direct, Miao et al. 2004
- WRKY18 (AT4G31800), WRKY DNA-binding protein 18: direct, Miao et al. 2004
- WRKY29 (AT4G23550), WRKY family transcription factor: direct, Miao et al. 2004
- WRKY22 (AT4G01250), WRKY family transcription factor: direct, Miao et al. 2004
- WRKY13 (AT4G39410), WRKY DNA-binding protein 13: direct, Miao et al. 2004

Repressed targets (3):
- WRKY6 (AT1G62300), WRKY family transcription factor: direct, Miao et al. 2004
- WRKY42 (AT4G04450), WRKY family transcription factor: direct, Miao et al. 2004
- WRKY58 (AT3G01080), WRKY DNA-binding protein 58: direct, Miao et al. 2004
